CES3 (Homo sapiens): relations recorded in Comparative Toxicogenomics Database
This database curates links between chemicals and genes. Its gene-to-gene pairs are inferred by rule, often only because both genes are linked to the same chemical, so the cited papers may not show a direct effect.

CES3 controls consumption of 4-nitrophenyl acetate [PMID 10518925]; irinotecan [PMID 15100172]; p-nitrophenyl butyrate [PMID 11950785].
CES3 has its expression controlled by CAT [PMID 21951919].
CES3 is affected by Bisphenol A glycidylmethacrylate [PMID 21951919]; O-methyleugenol [PMID 32234424]; Resveratrol [PMID 23557933, 26667767]; Senkirkine [PMID 26100227]; acrylamide [PMID 32763439]; aflatoxin B1 [PMID 30157460]; aristolochic acid A [PMID 17483316, 33212167]; benzo[a]pyrene [PMID 27901495, 32234424]; benzo[e]pyrene [PMID 30157460]; lipopolysaccharide [PMID 26667767]; methapyrilene [PMID 30157460]; paraoxon [PMID 11950785]; phenylmethanesulfonyl fluoride [PMID 11950785]; sulforaphane [PMID 31838189].